superpathway of acetate utilization and formation

Organism: Escherichia coli K-12 MG1655
Source: EcoCyc 27.1

Reaction steps:
[acetate conversion to acetyl-CoA]
1. coenzyme A + acetate + ATP <=> acetyl-CoA + diphosphate + AMP (EC 6.2.1.1; ACETATE--COA-LIGASE-RXN)
   enzyme: acetyl-CoA synthetase (AMP-forming), encoded by acs (b4069); cofactors: Mg2+; inhibited by diphosphate, EDTA, propanoate (competitive), AMP; Km acetate 200 µM, acetate 240 µM, ATP 150 µM; kcat acetate 1.62 /s; evidence: experimental, PMID 21941, 7751300, 15327942, 24835953. Note: Substrate specificity of the enzyme has been determined. Mg2+ can be substituted by Mn2+ and Ca2+ [PMID 15327942].
[acetate and ATP formation from acetyl-CoA I]
2. phosphate + acetyl-CoA <=> acetyl phosphate + coenzyme A (EC 2.3.1.8; PHOSACETYLTRANS-RXN)
   enzyme: phosphate acetyltransferase, encoded by eutD (b2458); activated by pyruvate; Km acetyl phosphate 311.7 µM, coenzyme A 32.7 µM, acetyl-CoA 9.5 µM; evidence: experimental, PMID 21046341. Note: The acetyl-phosphate forming reaction is catalyzed at nearly 4-times lower rates that the acetyl-CoA forming reaction; however, differences in Km result in similar catalytic efficiency in both directions [PMID 21046341].
   enzyme: phosphate acetyltransferase, encoded by pta (b2297); activated by phosphoenolpyruvate, pyruvate; inhibited by ADP (noncompetitive), phosphoenolpyruvate, NADH (noncompetitive), ATP (noncompetitive), NADPH (noncompetitive), pyruvate, GTP, CTP, UTP, ITP, ADP-D-ribose; Km acetyl phosphate 900 µM, coenzyme A 67.2 µM, acetyl-CoA 44.9 µM, phosphate 2100 µM; evidence: experimental, PMID 21941, 6259116, 13535743, 20236319. Note: Purification and extensive characterization of the enzyme was reported from E. coli B [PMID 4312205, 4903502, 4305270].   The enzyme from E. coli K-12 has only recently been purified and characterized. The enzyme has an eight-fold lower kcat value for the acetylphosphate forming reaction. Km values for CoA and acetyl-CoA are S0.5 values rather than true Km values due to sigmoidal kinetics. Both pyruvate and phosphoenolpyruvate activate the enzyme in the direction of acetylphosphate synthesis and inhibit the enzyme in the direction of acetyl-CoA synthesis. The inhibitory effect of ATP and NADH is reversed in the presence of pyruvate or PEP [PMID 20236319].
3. acetyl phosphate + ADP <=> acetate + ATP (EC 2.7.2.15, 2.7.2.1; ACETATEKIN-RXN)
   enzyme: acetate kinase, encoded by ackA (b2296); cofactors: Mg2+; inhibited by p-chloromercuribenzoate; evidence: experimental, PMID 185218. Note: Purification of the enzyme was first described from E. coli strain 4157 [PMID 13221579].
   enzyme: acetate kinase, encoded by purT (b1849); Km ATP 77.4 µM, acetate 3680 µM; evidence: experimental, PMID 8117714. Note: The kinetic parameters shown here were determined at pH 8.0 [PMID 8117714].

Genes (5): acs, eutD, pta, ackA, purT

Identifier: ACETATEUTIL-PWY
Synonyms: superpathway of acetic acid utilization and formation
Pathway class: Carboxylates Degradation
Sub-pathways: acetate and ATP formation from acetyl-CoA I; acetate conversion to acetyl-CoA
Evidence: experimental

Summary:
Acetate plays multiple roles in the metabolism of E. coli. In the absence of other substrates acetate can serve as a total source of carbon and energy (see acetate conversion to acetyl-CoA). During sugar fermentation (under anaerobic conditions), acetate is produced and excreted into the medium (by a mechanism that is not yet clearly established) as a major fermentation product. Acetate is also produced during aerobic growth in the presence of glucose. Again, acetate is excreted in significant amounts into the medium, usually to be utilized later, when glucose is depleted. All these transformations of acetate flow through one or the other of the two parallel pathways shown here. 

The ack-pta pathway, which is constitutively expressed, participates the aerobic utilization of acetate and in its excretion both aerobically and anaerobically. 

In contrast the acs pathway is an inducible pathway that plays a major role in the aerobic utilization of acetate. Because it is a high-affinity system, the acs pathway is the major scavenger of acetate when extracellular concentrations of it are low. It also enables E. coli to utilize propionate. Mutant strains blocked in the acs pathway grow poorly on acetate.

Mutants blocked in both pathways are unable to grow on acetate. E. coli is one of very few organisms that possess both pathways.

Review: Clark, D.P. and John E. Cronan. EcoSal module 3.4.4
